# Ketotifen H1 Antihistamine Smooth Muscle Relaxation Action Pathway (SMP0174899, PW176585)

Organism: Homo sapiens
Category: Metabolite Pathway / Drug Action

## Description
Ketotifen is an H1-antihistamine. H1-antihistamines interfere with the agonist action of histamine at the H1 receptor and are administered to attenuate inflammatory process in order to treat conditions such as allergic rhinitis, allergic conjunctivitis, and urticaria. H1-antihistamines act on H1 receptors in T-cells to inhibit the immune response, in blood vessels to constrict dilated blood vessels, and in smooth muscles of lungs and intestines to relax those muscles. H1-antihistamines interfere with the agonist action of histamine at the H1 receptor and are administered to attenuate inflammatory process in order to treat conditions such as allergic rhinitis, allergic conjunctivitis, and urticaria. H1-antihistamines act on H1 receptors in T-cells to inhibit the immune response, in blood vessels to constrict dilated blood vessels, and in smooth muscles of lungs and intestines to relax those muscles. Allergies causes blood vessel dilation which causes swelling (edema) and fluid leakage. Ketotifen also inhibits the H1 histamine receptor on bronchiole smooth muscle myocytes. This normally activates the Gq signalling cascade which activates phospholipase C which catalyzes the production of Inositol 1,4,5-trisphosphate (IP3) and Diacylglycerol (DAG). Because of the inhibition, IP3 doesn't activate the release of calcium from the sarcoplasmic reticulum, and DAG doesn't activate the release of calcium into the cytosol of the endothelial cell. This causes a low concentration of calcium in the cytosol, and it, therefore, cannot bind to calmodulin.Calcium bound calmodulin is required for the activation of myosin light chain kinase. This prevents the phosphorylation of myosin light chain 3, causing an accumulation of myosin light chain 3. This causes muscle relaxation, opening up the bronchioles in the lungs, making breathing easier.

## Proteins
Protein kinase C alpha type (PRKCA, P17252); Myosin light chain kinase, smooth muscle (MYLK, Q15746); Histamine H1 receptor (HRH1, P35367); Voltage-dependent P/Q-type calcium channel subunit alpha-1A (CACNA1A, O00555); Voltage-dependent L-type calcium channel subunit beta-1 (CACNB1, Q02641); Voltage-dependent calcium channel subunit alpha-2/delta-2 (CACNA2D2, Q9NY47); Inositol 1,4,5-trisphosphate receptor type 1 (ITPR1, Q14643); Myosin light chain 3 (MYL3, P08590); Calmodulin-1 (CALM1, P0DP23); Phospholipase; Calmodulin; Kinase

## Genes in the diagram
GNAQ, PLCB1, PPP1CB

## Compounds and other labels in the diagram
Calcium; diacylglycerol; Histamine; Inhibition; Inositol 1,4,5-trisphosphate; Ketotifen; Magnesium; Manganese; Phosphatidylinositol 4,5-bisphosphate; Protein

## References
PMID 29126136, PMID 17139284, PMID 17016423, PMID 6387510, PMID 6385987, PMID 7925473, PMID 12508121, PMID 3417683, PMID 3357795, PMID 2789520, PMID 11118617, PMID 10760467, PMID 9628581, PMID 10198165, PMID 8575746